Thirty years of resistance: Zig-zag through the plant immune system
Thirty years of resistance: Zig-zag through the plant immune system. Bruno Pok Man Ngou, et al. Plant Cell. 2022 May;34(5):1447-1478. PMC9048904, F6

Regulation and suppression of immunity by plant proteins and pathogen-derived effectors. (Left; red shading) regulation of the PRR signaling pathway by host proteins. Protein abundance and PTMs of PRRs and PRR signaling components are tightly regulated. (Middle; yellow shading) suppression of immunity by pathogen effectors. Many identified effectors suppress PTI via multiple mechanisms. Very few effectors that target the NLR signaling pathway have been identified so far. (Right; blue shading) regulation of the NLR signaling pathway by host proteins. Both the transcript and protein level of NLRs are tightly regulated by multiple processes. The regulation of signaling events post-NLR activation has not been well characterized. Numbers indicate the corresponding mechanisms of immune regulation.

Text mining of the figure suggests these Homo sapiens genes: FER, CAMTA2, CAMTA1, UPF1, UPF2
